5-phospho-alpha-D-ribose 1-diphosphate biosynthesis in Methanopyrus kandleri (strain AV19 / DSM 6324 / JCM 9639 / NBRC 100938)

Class: Metabolic intermediate biosynthesis

Sub-pathway: 5-phospho-alpha-D-ribose 1-diphosphate from D-ribose 5-phosphate (route I)
Step 1 of 1: Ribose-phosphate pyrophosphokinase, gene prs (MK1667), UniProt Q8TUT6, EC 2.7.6.1
  D-ribose 5-phosphate + ATP = 5-phospho-alpha-D-ribose 1-diphosphate + AMP + H(+) [RHEA:15609]
  Cofactors: Mg(2+)
  Location: Cytoplasm
  Evidence for the pathway: by sequence model
